Pathway: gluconeogenesis
Organism: Candida albicans (Yeast)

Class: Carbohydrate biosynthesis

Member: Phosphoenolpyruvate carboxykinase (ATP), gene PCK1, UniProt O13434, EC 4.1.1.49
  oxaloacetate + ATP = phosphoenolpyruvate + ADP + CO2 [RHEA:18617]
